MNXR123585: trans-docos-2-enoyl-[acyl-carrier protein] reductase (NADPH, B-specific)

Reaction: O-(S-docosanoylpantetheine-4'-phosphoryl)-L-serine residue (MNXM10779) + NAD(+) (MNXM8) = NADH (MNXM10) + H(+) (MNXM1) + O-[S-(2E-docosenoylpantetheine)-4'-phosphoryl]-L-serine residue (MNXM7817)
Mass and charge balanced.
Compounds:
- O-(S-docosanoylpantetheine-4'-phosphoryl)-L-serine residue (MNXM10779; chebi:142238), C36H67N3O9PS*2, charge -1, SMILES [*]N[C@@H](COP(=O)([O-])OCC(C)(C)[C@@H](O)C(=O)NCCC(=O)NCCSC(=O)CCCCCCCCCCCCCCCCCCCCC)C([*])=O
- NAD(+) (MNXM8; chebi:57540), C21H26N7O14P2, charge -1, SMILES NC(=O)C1=CC=C[N+]([C@@H]2O[C@H](COP(=O)([O-])OP(=O)([O-])OC[C@H]3O[C@@H](N4C=NC5=C4N=CN=C5N)[C@H](O)[C@@H]3O)[C@@H](O)[C@H]2O)=C1
- NADH (MNXM10; chebi:57945), C21H27N7O14P2, charge -2, SMILES NC(=O)C1=CN([C@@H]2O[C@H](COP(=O)([O-])OP(=O)([O-])OC[C@H]3O[C@@H](N4C=NC5=C4N=CN=C5N)[C@H](O)[C@@H]3O)[C@@H](O)[C@H]2O)C=CC1
- H(+) (MNXM1; mnx:PROTON), H, charge 1, SMILES [H+]
- O-[S-(2E-docosenoylpantetheine)-4'-phosphoryl]-L-serine residue (MNXM7817; chebi:87851), C36H65N3O9PS*2, charge -1, SMILES [*]N[C@@H](COP(=O)([O-])OCC(C)(C)[C@@H](O)C(=O)NCCC(=O)NCCSC(=O)/C=C/CCCCCCCCCCCCCCCCCCC)C([*])=O
EC numbers: 2.3.1.-

The same reaction in each source database:
- ModelSEED rxn26669 (trans-docos-2-enoyl-[acyl-carrier protein] reductase (NADPH, B-specific); RXN1G-488.c): NADH + H+ + a trans-docos-2-enoyl-[acp] = NAD + Behenoyl-ACPs
